N-[omega-(acylyloxy)]acylsphin-4-enine 

SwissLipids class SLM:000782267.
Parent class: Ceramide (d18:1(4E))
Formula: C21H38NO5R2
SMILES: CCCCCCCCCCCCCC=C[C@@H](O)[C@H](CO)NC(=O)[*]OC(=O)C[*]
ChEBI: CHEBI:77836
Lipid structures in the class: 5